MNXR184921: ADAM 17 endopeptidase

Reaction: Peptides-holder (MNXM1091371) + an active TNF-alpha (MNXM15695) = a TNF-alpha precursor (MNXM13046) + H2O (WATER)
Not balanced or not checked.
Compounds:
- Peptides-holder (MNXM1091371; seedM:cpd36163), C2H3NO2*2, charge 0, SMILES [*][NH2+][C@@H]([*])C(=O)[O-]
- an active TNF-alpha (MNXM15695; metacycM:active-TNF)
- a TNF-alpha precursor (MNXM13046; metacycM:TNF-alpha)
- H2O (WATER; mnx:WATER), H2O, charge 0, SMILES [H]O[H]
EC numbers: 3.4.24.86 (ADAM 17 endopeptidase)

The same reaction in each source database:
- ModelSEED rxn43024: H2O + TNF-alpha = active-TNF + Peptides-holder
